phenylalanyl corticotropin-releasing factor (12-41)
organism not stated, Comparative Toxicogenomics Database, MeSH C113202

Interactions in context:
- phenylalanyl corticotropin-releasing factor (12-41) binds to and results in decreased activity of CRHR1 protein (PMID 11797056, 19145226)
- phenylalanyl corticotropin-releasing factor (12-41) binds to and results in decreased activity of CRHR2 protein (PMID 19145226)
